EC 3.4.22.2: papain (BRENDA) (part 6 of 7)
Reaction: Hydrolysis of proteins with broad specificity for peptide bonds, but preference for an amino acid bearing a large hydrophobic side chain at the P2 position. Does not accept Val in P1'

Storage:
- -80°C, purified enzyme can be activated to at least 65% of its original activity after storage at -80°C for up to 3 months; Carica papaya [Redzynia 2009]
- 23°C, pH 7.5, the enzyme immobilized on multi-walled carbon nanotubes loses about 20% of its activity after 40 days, the soluble enzyme loses about 40% of its activity after 20 days; Carica papaya [Homaei 2017]
- 25°C, model wine (pH 3.2, 12% ethanol), 7 days, papain from papaya latex retains 50% of activity and papain from ripe fruit retains 18% activity; Carica papaya [Esti 2013]
- 4°C, 60 days, the immobilized enzyme shows 20% loss of activity, the soluble enzyme shows 50% loss of activity; Carica papaya [Lei 2004]
- 4°C, pH 3.2, 530 h, about 90% loss of activity; Carica papaya [Milosevic 2019]
- 4°C, pH 7.5, the enzyme immobilized on multi-walled carbon nanotubes is stable for 60 days, the soluble enzyme loses about 65% of its activity after 60 days; Carica papaya [Homaei 2017]
- 4°C, protein concentration 0.04 mM, 2 mM EDTA, pH 4.3, 3% loss of activity after 48 h, 10% loss of activity after 10 days; Carica papaya [Blumberg 1970]
- 4°C, several months, most stable in a reversibly inactivated form, e.g. mercuripapain; Carica papaya [Menard 1998]
- after 15 days, free papain retains 31% of its initial activity,whereas the immobilized papain retains 40% of initial activity; Carica papaya [Alpay 2015]

Organic solvents:
- acetonitrile (papain retains almost all its catalytic activity after 24 h of incubation in the presence of 99% (v/v) acetonitrile with a more compact conformation); Carica papaya [Llerena-Suster 2012]
- dimethyl formamide (papain shows a complete inactivation after 24 h when exposed to those media containing 90% (v/v) dimethyl formamide because of an irreversible conformational change); Carica papaya [Llerena-Suster 2012]
- Ethanol (12% (v/v), 4°C, pH 3.2, 530 h, about 90% loss of activity); Carica papaya [Milosevic 2019]
- Glycerol (in the presence of 20% (v/v) glycerol the enzyme retains nearly 80% of its activity even after heating at 75°C for 40 min and it retains almost 70% of its activity even after heating for 80 min, at 30% (v/v) glycerol the enzyme retains nearly 80 and 65% of its activity after heating for 40 and 80 min, respectively at 75°C); Carica papaya [Sathish 2007]
- hexadecyltrimethyl ammonium bromide (the presence of hexadecyltrimethyl ammonium bromide allows 41% recovery of enzymatic activity of acid-unfolded papain in the presence of hexadecyltrimethyl ammonium bromide the enzyme exists as a compact intermediate with regain of native-like secondary and partial tertiary structure as well as high 8-anilino-1-naphthalene-sulfonic acid binding with the partially recovered enzymatic activity); Carica papaya [Naeem 2006]
- Methanol (papain shows 80% loss of activity after 24 h incubation in 90% (v/v) methanol although no global conformational change and minor secondary structure rearrangements are detected); Carica papaya [Llerena-Suster 2012]
- SDS (the presence of SDS allows 43% recovery of enzymatic activity of acid-unfolded papain, addition of 8 mM SDS results in the loss of 8-anilino-1-naphthalene-sulfonic acid binding sites exhibited by a decrease in 8-anilino-1-naphthalene-sulfonic acid fluorescence intensity, suggesting the burial of hydrophobic patches, papain at low pH and in the presence of SDS exists in a partially folded state characterized by native-like secondary structure and tertiary folds); Carica papaya [Naeem 2006]
- tetrahydrofuran (30%, inactivation within 30 min. Sugars protect papain from tetrahydrofuran-induced inactivation in the decreasing order D-ribose, D-fructose, D-glucose, D-saccharose, D-raffinose. D-ribose at 1.6 mol per l is the most effective stabiliser. In 60% tetrahydrofuran in the presence of ribose, papain preserves about 55% of its initial activity after 2 h); Carica papaya [Szabo 2009]
- Tween (the presence of Tween-20 allows 39% recovery of enzymatic activity of acid-unfolded papain in the presence of Tween-20, acid-unfolded papain exists as a compact intermediate with molten-globule-like characteristics); Carica papaya [Naeem 2006]

Crystal structure:
- a complex of chagasin, a protein inhibitor from Trypanosoma cruzi, and papain is crystallized by using the hanging-drop vapor diffusion method at 18°C, the high-resolution crystal structure shows an inhibitory wedge comprising three loops, which forms a number of contacts responsible for the high-affinity binding, the present chagasin-papain complex provides a reliable model of chagasin-cruzipain interactions; Carica papaya [Redzynia 2009]
- complex with benzyloxycarbonyl-Arg-Leu-Val-Gly-CHN2; Carica papaya [Kozak 1997]
- complex with E-64; Carica papaya [Matsumoto 1994]
- crystal structure of the complex of papain with recombinant human stefin B; Carica papaya [Stubbs 1990]
- crystal structure of the papain-succinyl-Gln-Val-Val-Ala-Ala-p-nitroanilide complex at 1.7 -A resolution; Carica papaya [Yamamoto 1992]
- enzyme structure of the complex of papain with N-[N-(L-3-trans-carboxyoxirane-2-carbonyl)-L-leucyl]-isoamylamide; Carica papaya [Kim 1992, Yamamoto 1990, Matsumoto 1994]
- hanging drop vapour diffusion method with 50% ethanol, 0.01 M sodium acetate, crystallization of a papain-inhibitor of protease complex is not possible; Carica papaya [Alphey 2006]
- papain complexed with cathepsin B-specific covalent-type inhibitor; Carica papaya [Matsumoto 1998]
- papain-inhibitor complex with benzyloxycarbonyl-Leu-Leu-leucinal or benzyloxycarbonyl-L-Leu-L-Leu methoxymethyl ketone; Carica papaya [LaLonde 1998]
- papain-leupeptin complex; Carica papaya [Schröder 1993]
- structure of papain complexed with benzyloxycarbonyl-L-Phe-L-Ala-L-Ala chloromethylketone; Carica papaya [Yamamoto 1990]
- tarocystatin-papain complex and C-terminal cystatin-like extension-papain complex, hanging drop vapor diffusion method, the tarocystatin-papain complex is crystallized from a drop containing 15% PEG monomethyl ether 2000, 0.05 M sodium acetate trihydrate, pH 4.6, 0.1 M ammonium sulfate against a reservoir of 30% PEG monomethyl ether 2000, 0.1 M sodium acetate trihydrate, pH 4.6, and 0.2 M ammonium sulfate. The complex of CtE-papain is crystallized from a drop containing 0.05 M HEPES, pH 7.5, and 35% (v/v) 2-methyl-2,4-pentanediol against a reservoir of 0.1 M HEPES, pH 7.5, and 70% (v/v) 2-methyl-2,4-pentanediol; Carica papaya [Chu 2011]

Cloning:
- DNA sequence determination and analysis of the proenzyme, expression of the isolated papain prosegment in Escherichia coli strain BL21(DE3) in the insoluble fraction; Carica papaya [Gutierrez-Gonzalez 2006]
- expressed in Escherichia coli; Alphacoronavirus [Chou 2012]
- gene CpXCP5, genotyping using the peptidase_C1 domain, phylogenetic analysis and tree, quantitative real-time PCR enzyme expression analysis; Carica papaya [Liu 2018]
- the DNA coding for propapain is cloned and expressed as inclusion bodies at a high level in Escherichia coli BL21(DE3) transformed with two T7 promoter based pET expression vectors, pET30 Ek/LIC and pET28a+, each containing the propapain gene, recombinant propapain is expressed as an insoluble His-tagged fusion protein; Carica papaya [Choudhury 2009]
- wild-type papain and D158N variant produced in a baculovirus insect cell expression system; Carica papaya [Menard 1990]

Purification:
- active papain is prepared from the commercial papaya latex enzyme through affinity purification on Sepharose 4B; Carica papaya [Redzynia 2009]
- ammonium sulfate precipitation; Carica papaya [Sangeetha 2006]
- aqueous two-phase system (40% (w/w) 15 mg/ml enzyme solution, 14.33-17.65% (w/w) PEG 6000, 14.27-14.42% (w/w) NaH2PO4/K2HPO4 and pH 5.77-6.3 at 20°C). Propanol generates solid enzyme aggregates with almost 120% activity upon resolubilization through dilution of the precipitant; Carica papaya [Li 2010b]
- further purification of the commercial enzyme preparation from latex by gel filtration, to homogeneity; Carica papaya [Vishu Kumar 2005]
- insoluble His-tagged fusion protein is solubilized and purified by nickel chelate affinity chromatography under denaturing conditions and it is further purified by gel filtration chromatography; Carica papaya [Choudhury 2009]
- native enzyme from latex; Carica papaya [Liu 2018]
- purification of papain from papaya powder extracts by membranes immobilized with Reactive Red 120 or Reactive Brown 10 as dye ligands. Papain adsorption capacities for the Red 120 and Brown 10 membranes are 143.6 mg/g and 107.3 mg/g, respectively. Yields of over 80% are found for the Red 120-chitosan-nylon membrane whereas only a 50% recovery is possible using the Brown 10-CS-nylon membranes; Carica papaya [Chen 2009b]
- purification of papain using the dye affinity membrane chromatography at pH 7.05 with Tris-HCl, papain is purified 34.6fold in a single step determined by fast protein liquid chromatography; Carica papaya [Su 2009]
- recombinant enzyme; Carica papaya [Menard 1990]
- recombinant papain prosegment solubilized and refolded from Escherichia coli strain BL21(DE3) inclusion bodies, to homogeneity; Carica papaya [Gutierrez-Gonzalez 2006]
- three kinds of affinity column for the purification of papain; Carica papaya [Syu 1983]
- using dye ligand affinity chromatography with a cryogel column. Papain is purified 42fold in single step; Carica papaya [Uygun 2012]

Renaturation:
- acid-unfolded papain in the presence of 8 mM SDS and 3.5 mM hexadecyltrimethyl ammonium bromide retains its partial tertiary structure; Carica papaya [Naeem 2006]
- fractions containing propapain are pooled and refolded by rapid dilution into a refolding buffer at pH 8.6, the denatured protein folds best at pH 8.5 and at 4°C, while pH values above 8.8 and below 7.0 are not suitable for folding, folding process requires addition of 0.5 M arginine, 1 mM glutathione, 0.1 mM GSSG and 15% glycerol; Carica papaya [Choudhury 2009]
- recombinant papain prosegment from Escherichia coli strain BL21(DE3) inclusion bodies by 2% Triton X-100, 8 M guanidinium hydrochloride, and dialysis against 50 mM phosphoric acid/NaOH buffer, pH 7.0, and centrifugation at 45000 rpm for 1 h; Carica papaya [Gutierrez-Gonzalez 2006]

Application:
- analysis (study on the cross-sectional distribution of methylene blue and papain in porous silicon layers by TOF-SIMS. The larger Papain molecule distributes itself in a similar manner to methylene blue demonstrating larger molecules can be effectively incorporated into such pore structures); Carica papaya [Kempson 2010]
- analysis (study on the mixed micellar behavior of anionic surfactant, sodium dodecylsulfate, and cationic surfactant, dodecylethyldimethylammonium bromide, in aqueous solution of papain. The effect of concentration of papain on mixed micellar behavior indicates that with increase in the concentration of protein, the critical aggregation concentration and critical micellizationconcentration values increase. The unfolding of the polypeptide chain in the presence of mixed surfactant has been observed); Carica papaya [Mehta 2010]
- analysis use of the enzyme in sequence determination; Carica papaya [Smyth 1967]
- biotechnology (evaluation of toxic and mutagenic potential of papain and its potential antioxidant activity against induced-H2O2 oxidative stress in Escherichia coli strains by cytotoxicity assay, growth inhibition test, WP2-mutoxitest and plasmid-DNA treatment, and agarose gel electrophoresis. Papain exhibits negative results for all tests); Carica papaya [da Silva 2010]
- biotechnology (immobilisation of papain on gold nanorods enhances enzyme stability and efficiency, opening new opportunities for biotechnological applications); Carica papaya [Homaei 2014]
- biotechnology (immobilization of papain and dehydration by n-propanol in low-water media at pH 6.4 and 25°C in 150 mM sodium phosphate buffer, stability is increased by solid state cysteine, overview); Carica papaya [Theppakorn 2004]
- biotechnology (papain immobilization on magnetic composite microspheres at pH 8.0 and 30°C, quantification and kinetics, overview, the immobilized enzyme exhibits better environmentally adaptability and reusability than the soluble enzyme); Carica papaya [Lei 2004]
- biotechnology (the enzyme plays a key role in biotechnology and has a range of important applications in cell isolation, leather, cosmetic, textiles, detergents, food, and pharmaceutical industries); Carica papaya [Xue 2009]
- food industry (combination of ultrasound and papain is more beneficial for improving functional properties of meat compared with the individual treatment); Carica papaya [Barekat 2019]
- industry (catalytic properties of papain immobilized on hybrid nanoflowers are enhanced compared with that of free papain. The hybrid nanoflowers exhibit excellent reusability, high thermostability, long storage life and great potential in industrial applications); Carica papaya [Zhang 2016]
- industry (immobilization on multi-walled carbon nanotubes is beneficial to the industrial applications because of its potential to be easily separated from the end product at the end of the reaction, reuse for multiple times and allow the development of multiple enzyme reaction system); Carica papaya [Homaei 2017]
- industry (papain combined with chitosan-sodium alginate pretreated with the appropriate ultrasound can be effective technique for improving the activity of immobilized enzymes as a result of changes in its structure and intermolecular interactions. It is important to extend the application of chitosan-sodium alginate gel in the immobilized enzyme industry); Carica papaya [Feng 2017]
- industry (papain has many uses and functions in a variety of industries: clarifying beer, meat tenderization, preservation of spices, contact lens cleaners, detergents, pet food palatability, digestive aids, blood stain remover, blood coagulant and cosmetics); Carica papaya [Choudhury 2009]
- industry (the cotton fabric immobilized modified papain has potential applicationsin the functional textiles field); Carica papaya [Xue 2009]
- industry (the enzyme with high biological activity and the decomposing ability is widely used in the lines of medical application, cell isolation, food, detergents, leather, textile, cosmetic and pharmaceutical industry); Carica papaya [Su 2009]
- medicine (a potential new self-emulsifying drug delivery system with mucolytic features for oral administration is developed. Using hydrophobic ion pairing, papain can be successfully included in the system. Within all formulations papain exhibits a mucolytic effect and accelerates a higher permeation in porcine intestinal mucus. Additionally a prolonged mucosal residence confirms that upon incorporation of enzyme, self-emulsifying drug delivery systems are awarded with the ability to overcome the intestinal barrier more easily. This system can be presented as a promising carrier capable to transport a therapeutic ingredient across the mucus barrier and finally improve its bioavailability); Carica papaya [Leichner 2017]
- medicine (dental plaque is a causative factor for oral disease and a potential reservoir for respiratory infection in the elderly. Therefore, there is a critical need for the development of effective methods to remove oral biofilm. Proteases reduce oral biofilm in vivo in elderly subjects. Tablets containing actinidin remove tongue coating in elderly subjects. Oral Actinomyces biofilm is significantly reduced by the proteases papain, actinidin and trypsin. Papain and trypsin effectively digest the major fimbrial proteins, FimP and FimA, from Actinomyces. Actinidin, papain and trypsin reduce multispecies biofilm that is reconstructed in vitro. Papain and trypsin inhibit formation of multispecies biofilm in vitro); Carica papaya [Mugita 2017]
- medicine (effects of papain and neuraminidase enzyme treatment on electrohydrodynamics and IgG-mediated agglutination of type A red blood cells. Papain treatment results in a significant reduction of the hydrodynamic permeability of the external soft glycoprotein layer of the cells, reflecting a significant decrease in soft surface layer thickness and a loss in cell surface integrity/rigidity); Carica papaya [Hyono 2009]
- medicine (entrapment of papain into a polymeric matrix in order to obtain a drug delivery system that can be used as medical device after sterilization by gamma radiation. Papain release and its activity in membranes containing 2% w/w papain in a silicone dispersion is not significantly affected by gamma irradiation); Carica papaya [Zulli 2010]
- medicine (enzyme is used for a number of biomedical applications); Carica papaya [Diaz-Mochon 2009]
- medicine (method for internalization of monoclonal antibodies based on papain digestion followed by flow cytometry. This method can identify whether the binding monoclonal antibody has internalized into the cell, with an additional advantage of accurately quantifying the internalized monoclonal antibody without altering cell morphology after papain digestion. The methodology can facilitate understanding of the efficiency of monoclonal antibody internalization and evaluation of the targeted killing capacity of the monoclonal antibody); Carica papaya [Li 2010a]
- medicine (papain is widely used for many medical and para-medical purposes such as to assist protein digestion in chronic dyspepsia, gastric fermentation, gastritis, removal of necrotic tissue, preparation of tyrosine derivatives for the treatment of Parkinsonism, preparation of tetanus vaccines, skin cleansing agents and acne treatment); Carica papaya [Choudhury 2009]
- medicine (study wether glucosamine modulates the immune and inflammatory responses to joint injury in organs proximal to glucosamine absorption using a papin-injected knee mouse model. Papain significantly degrades the proteoglycans in the injected knees by 2 days. Cartilage proteoglycan content is significantly higher in glucosamine-treated, papain-injected knees at Day 14. The peak concentration of serum pro-inflammatory cytokines occurrs earlier and decreases sooner in the injected, glucosamine-supplemented mice); Carica papaya [Panicker 2009]
- medicine (used in external treatment of hard tissue, wart and scar tissue removal, acne treatment, depilation, skin cleansing treatment, inclusing in toothpaste. Papain is used in preparation of Tyr derivatives which are used for treatment of Parkinsonism and for the preparation of tetanus vaccines and immunoglobulin samples for intravenous injection); Carica papaya [Brocklehurst 1981]
- medicine used for wound debridement, the removal of necrotic tissue; Carica papaya [Mekkes 1997]
- nutrition (papain is used in the brewing process for two main purposes: use in chillproofing and use in the mash tun to uncrease the yield of extract and therefore decrease malt consumption. The enzyme can be used in the production of specialized fish protein concentrate for use as a milk replacer when feeding calves and piglets. The enzyme is used to improve the protein dispersibility index of soya flour. Treatment of oil seed cake to incrase the nitrogen solubility index and/or the protein dispersibility index); Carica papaya [Jones 1974]
- nutrition (papain is used in the preparation of fish protein concentrates from fish waste); Carica papaya [Brocklehurst 1981]
- nutrition (production of dehydrated pulses and beans); Carica papaya [Brocklehurst 1981]
- nutrition (the enzyme is used for the development of roast beef-like flavours by partial hydrolysis of proteins); Carica papaya [Brocklehurst 1981]
- nutrition (used extensively in food processing especially in tenderization of meat); Carica papaya [Kaul 2002]
- nutrition (used in the tenderisation of meat by its action on connective tissue and muscle protein. Beef is the only meat that is routinely subjected to papain tenderisation and the application of this technology is almost exclusively restricted to the USA); Carica papaya [Brocklehurst 1981]
- nutrition chill-proofing ability in beer; Carica papaya [Kennedy 1981]
- synthesis (Fab antibody fragment production and purification by papain digestion of an intact monoclonal antibody. After digestion, separation of the Fab fragment from the Fc fragment and residual intact antibody is achieved using protein A affinity chromatography. The Fab fragments are of high quality suitable to produce diffraction quality crystals suitable for X-ray crystallographic analysis); Carica papaya [Zhao 2009]
- synthesis (chemical modification of papain using different anhydrides of 1,2,4-benzenetricarboxylic and pyromellitic acids and immobilization on cotton fabric results in immobilized papain with optimum pH shifted from 6.0 to 9.0. Compared with immobilized native papain, the thermal stability and the resistance to alkali and washing detergent of immobilized modified enzyme are improved considerably. When the concentration of detergent is 20 mg/ml, the activity of the immobilized pyromellitic papain retains about 40% of its original activity, whereas the native papain is almost inhibited); Carica papaya [Xue 2009]
- synthesis (enzymatic hydrolysis of casein to produce free amino acids by papain in a two-phase system, which is composed of n-propanol, NaCl and water. In this system, the top phase contains more n-propanol and the bottom phase contains more NaCl and water. Papain and casein are mainly distributed in bottom phase, and free aromatic amino acids tyrosine, tryptophan and phenylalanine produced by enzymatic hydrolysis aere mainly in top phase. When the two-phase system consists of 44% n-propanol, 60 g/l NaCl, 0.15 g/l papain and 13 g/l casein at 55°C and pH 5.6, the transformation yield is 99.5%); Carica papaya [Zhang 2010]
- synthesis (immobilization of papain on Sepharose 6B in the presence of different concentrations of cysteine affect the enzyme activity depending on cysteine concentration. The maximum specific activity is observed when papain was immobilized with 200 mM cysteine. The immobilization process results in significant enhancement of stability to temperature and extreme pH. After immobilization, the optimum temperature of papain activity increases by 20 degrees from 60 to 80°C and its optimum pH activity shifts from 6.5 to 8.0. Catalytic efficiency and specific activity of the immobilized enzyme do not significantly change after immobilization); Carica papaya [Homaei 2010]
- synthesis (use as catalyst in asymetric synthesis of acyl derivatives and in peptide synthesis); Carica papaya [Fink 1969]

References:
[Syu 1983] Syu, W.J.; Wu, S.H.; Wang, K.T. Purification of papain by affinity chromatography (1983), J. Chromatogr., 262, 346-351.
[Jones 1974] Jones, J.G.; Mercier, P.L. Refined papain (1974), Process Biochem., , 21-24.
[Matsumoto 1998] Matsumoto, K.; Murata, M.; Sumiya, S.; Mizoue, K.; Kitamura, K.; Ishida, T. X-ray crystal structure of papain complexed with cathepsin B-specific covalent-type inhibitor: substrate specificity and inhibitory activity (1998), Biochim. Biophys. Acta, 1383, 93-100.
[Blumberg 1970] Blumberg, S.; Schechter, I.; Berger, A. The purification of papain by affinity chromatography (1970), Eur. J. Biochem., 15, 97-102.
[Fink 1969] Fink, A.L.; Bender, M.L. Binding sites for substrate leaving groups and added nucleophiles in papain-catalyzed hydrolyses (1969), Biochemistry, 8, 5109-5118.
[Menard 1998] Menard, R.; Storer, A.C. Papain (1998), Handbook of proteolytic enzymes (Barrett, A. J. , Rawlings, N. D. , Woessner, J. F. , eds. ) Academic Press, , 555-557.
[Smyth 1967] Smyth, D.G. Use of papain, pepsin, and subtilisin in sequence determination (1967), Methods Enzymol., 11, 421-426.
[Schröder 1993] Schröder, E.; Phillips, C.; Garman, E.; Harlos, K.; Crawford, C. X-ray crystallographic structure of a papain-leupeptin complex (1993), FEBS Lett., 315, 38-42.
[Kim 1992] Kim, M.J.; Yamamoto, D.; Matsumoto, K.; Inoue, M.; Ishida, T.; Mizuno, H.; Sumiya, S.; Kitamura, K. Crystal structure of papain-E64-c complex. Binding diversity of E64-c to papain S2 and S3 subsites (1992), Biochem. J., 287, 797-803.
[Stubbs 1990] Stubbs, M.T.; Laber, B.; Bode, W.; Huber, R.; Jerala, R.; Lenaricic, B.; Turk, V. The refined 2.4 A X-ray crystal structure of recombinant human stefin B in complex with the cysteine proteinase papain: a novel type of proteinase inhibitor interaction (1990), EMBO J., 9, 1939-1947.
[Mekkes 1997] Mekkes, J.R.; le Poole, I.C.; Das, P.K.; Kammeyer, A.; Westerhof, W. In vitro tissue-digesting properties of krill enzymes compared with fibrinolysin/DNAse, papain and placebo (1997), Int. J. Biochem. Cell Biol., 29, 703-706.
[Yamamoto 1992] Yamamoto, A.; Tomoo, K.; Doi, M.; Ohishi, H.; Inoue, M.; Ishida, T.; Yamamoto, D.; Tsuboi, S.; Okamoto, H.; Okada, Y. Crystal structure of papain-succinyl-Gln-Val-Val-Ala-Ala-p-nitroanilide complex at 1.7-A resolution: noncovalent binding mode of a common sequence of endogenous thiol protease inhibitors (1992), Biochemistry, 31, 11305-11309.
[Yamamoto 1990] Yamamoto, D.; Ishida, T.; Inoue, M. A comparison between the binding modes of a substrate and inhibitor to papain as observed in complex crystal structures (1990), Biochem. Biophys. Res. Commun., 171, 711-716.
[Menard 1990] Menard, R.; Khouri, H.E.; Plouffe, C.; Dupras, R.; Ripoll, D.; Vernet, T.; Tessier, D.C.; Laliberte, F.; Thomas, D.Y.; Storer, A.C. A protein engineering study of the role of aspartate 158 in the catalytic mechanism of papain (1990), Biochemistry, 29, 6706-6713.
[Matsumoto 1994] Matsumoto, K.; Murata, M.; Sumiya, S.; Kitamura, K.; Ishida, T. Clarification of substrate specificity of papain by crystal analyses of complexes with covalent-type inhibitors (1994), Biochim. Biophys. Acta, 1208, 268-276.
[Kozak 1997] Kozak, M.; Kozian, E.; Gronka, Z.; Jaskolski, M. Crystallization and preliminary crystallographic studies of a new form of papain from Carica papaya (1997), Acta Biochim. Pol., 44, 601-606.
[LaLonde 1998] LaLonde, J.M.; Zhao, B.; Smith, W.W.; Janson, C.A.; DesJarlais, R.I.; Tomaszek, T.A.; Carr, T.J.; Thompson, S.K.; Oh, H.; Yamashita, D.N.; Veber, D.F.; Abdel-Meguid, S.S. Use of papain as a model for the structure-based design of cathepsin K inhibitors: crystal structures of two papain-inhibitor complexes demonstrate binding to S'-subsites (1998), J. Med. Chem., 41, 4567-4576.
[Brocklehurst 1981] Brocklehurst, K.; Baines, B.S.; Kierstan, M.P.J. Papain and other constituents of Carica papaya L (1981), Top. Enzyme Ferment. Biotechnol., 5, 262-335.
[Kennedy 1981] Kennedy, J.F.; Pike, V.W. Papain, chymotrypsin and related proteins - a comparative study of their beer chill-proofing abilities and characteristics (1981), Enzyme Microb. Technol., 3, 59-63.
[Kaul 2002] Kaul, P.; Sathish, H.A.; Prakash, V. Effect of metal ions on structure and activity of papain from Carica papaya (2002), Nahrung, 46, 2-6.
[Gutierrez-Gonzalez 2006] Gutierrez-Gonzalez, L.H.; Rojo-Dominguez, A.; Cabrera-Gonzalez, N.E.; Perez-Montfort, R.; Padilla-Zuniga, A.J. Loosely packed papain prosegment displays inhibitory activity (2006), Arch. Biochem. Biophys., 446, 151-160.
[Vishu Kumar 2005] Vishu Kumar, A.B.; Varadaraj, M.C.; Gowda, L.R.; Tharanathan, R.N. Characterization of chito-oligosaccharides prepared by chitosanolysis with the aid of papain and pronase, and their bactericidal action against Bacillus cereus and Escherichia coli (2005), Biochem. J., 391, 167-175.
[Theppakorn 2004] Theppakorn, T.; Kanasawud, P.; Halling, P.J. Activity of immobilized papain dehydrated by n-propanol in low-water media (2004), Biotechnol. Lett., 26, 133-136.
[Lei 2004] Lei, H.; Wang, W.; Chen, L.; Li, X.; Yi, B.; Deng, L. The preparation and catalytically active characterization of papain immobilized on magnetic composite microspheres (2004), Enzyme Microb. Technol., 35, 15-21.
[Alphey 2006] Alphey, M.S.; Hunter, W.N. High-resolution complex of papain with remnants of a cysteine protease inhibitor derived from Trypanosoma brucei (2006), Acta Crystallogr. Sect. F, F62, 504-508.
[Naeem 2006] Naeem, A.; Fatima, S.; Khan, R.H. Characterization of partially folded intermediates of papain in presence of cationic, anionic, and nonionic detergents at low pH (2006), Biopolymers, 83, 1-10.
[Sathish 2007] Sathish, H.A.; Kumar, P.R.; Prakash, V. Mechanism of solvent induced thermal stabilization of papain (2007), Int. J. Biol. Macromol., 41, 383-390.
[Sangeetha 2006] Sangeetha, K.; Abraham, T.E. Chemical modification of papain for use in alkaline medium (2006), J. Mol. Catal. B, 38, 171-177.
[Diaz-Mochon 2009] Diaz-Mochon, J.J.; Planonth, S.; Bradley, M. From 10,000 to 1: Selective synthesis and enzymatic evaluation of fluorescence resonance energy transfer peptides as specific substrates for chymopapain (2009), Anal. Biochem., 384, 101-105.
[Xue 2009] Xue, Y.; Nie, H.; Zhu, L.; Li, S.; Zhang, H. Immobilization of Modified Papain with Anhydride Groups on Activated Cotton Fabric (2009), Appl. Biochem. Biotechnol., 160, 109-121.
[Su 2009] Su, S.N.; Nie, H.L.; Zhu, L.M.; Chen, T.X. Optimization of adsorption conditions of papain on dye affinity membrane using response surface methodology (2009), Biores. Technol., 100, 2336-2340.
[Redzynia 2009] Redzynia, I.; Ljunggren, A.; Bujacz, A.; Abrahamson, M.; Jaskolski, M.; Bujacz, G. Crystal structure of the parasite inhibitor chagasin in complex with papain allows identification of structural requirements for broad reactivity and specificity determinants for target proteases (2009), FEBS J., 276, 793-806.
[Choudhury 2009] Choudhury, D.; Roy, S.; Chakrabarti, C.; Biswas, S.; Dattagupta, J.K. Production and recovery of recombinant propapain with high yield (2009), Phytochemistry, 70, 465-472.
[Homaei 2010] Homaei, A.A.; Sajedi, R.H.; Sariri, R.; Seyfzadeh, S.; Stevanato, R. Cysteine enhances activity and stability of immobilized papain (2010), Amino Acids, 38, 937-942.
[Chen 2009b] Chen, T.X.; Nie, H.L.; Li, S.B.; Branford-White, C.; Su, S.N.; Zhu, L.M. Comparison: adsorption of papain using immobilized dye ligands on affinity membranes (2009), Colloids Surf. B Biointerfaces, 72, 25-31.
[Zhang 2010] Zhang, Y.; Shi, G.; Zhao, F. Hydrolysis of casein catalyzed by papain in n-propanol/NaCl two-phase system (2010), Enzyme Microb. Technol., 46, 438-443.
[Li 2010a] Li, S.; Tang, Y. Accurate determination of internalization for target binding antibody using papain digestion and flow cytometry (2010), Hybridoma, 29, 133-139.
[Kempson 2010] Kempson, I.M.; Barnes, T.J.; Prestidge, C.A. Use of TOF-SIMS to study adsorption and loading behavior of methylene blue and papain in a nano-porous silicon layer (2010), J. Am. Soc. Mass Spectrom., 21, 254-260.
[da Silva 2010] da Silva, C.R.; Oliveira, M.B.; Motta, E.S.; de Almeida, G.S.; Varanda, L.L.; de Padula, M.; Leitao, A.C.; Caldeira-de-Araujo, A. Genotoxic and cytotoxic safety evaluation of papain (Carica papaya L.) using in vitro assays (2010), J. Biomed. Biotechnol., 2010, 197898.
[Szabo 2009] Szabo, A.; Kotorman, M.; Laczko, I.; Simon, L. Influence of carbohydrates on stability of papain in aqueous tetrahydrofuran mixture (2009), J. Chem. Technol. Biotechnol., 84, 133-138.
[Mehta 2010] Mehta, S.K.; Bhawna, S.K.; Ram, G. Behavior of papain in mixed micelles of anionic-cationic surfactants having similar tails and dissimilar head groups (2010), J. Colloid Interface Sci., 344, 105-111.
[Hyono 2009] Hyono, A.; Gaboriaud, F.; Mazda, T.; Takata, Y.; Ohshima, H.; Duval, J.F. Impacts of papain and neuraminidase enzyme treatment on electrohydrodynamics and IgG-mediated agglutination of type A red blood cells (2009), Langmuir, 25, 10873-10885.
[Panicker 2009] Panicker, S.; Borgia, J.; Fhied, C.; Mikecz, K.; Oegema, T.R. Oral glucosamine modulates the response of the liver and lymphocytes of the mesenteric lymph nodes in a papain-induced model of joint damage and repair (2009), Osteoarthritis Cartilage, 17, 1014-1021.
[Zhao 2009] Zhao, Y.; Gutshall, L.; Jiang, H.; Baker, A.; Beil, E.; Obmolova, G.; Carton, J.; Taudte, S.; Amegadzie, B. Two routes for production and purification of Fab fragments in biopharmaceutical discovery research: Papain digestion of mAb and transient expression in mammalian cells (2009), Protein Expr. Purif., 67, 182-189.
[Zulli 2010] Zulli, G.; Lopes, P.; Velasco, M.; Alcantara, M.; Rogero, S.; Lugao, A.; Mathor, M. Influence of gamma radiation onto polymeric matrix with papain (2010), Radiat. Phys. Chem., 79, 286-288.
[Chu 2011] Chu, M.H.; Liu, K.L.; Wu, H.Y.; Yeh, K.W.; Cheng, Y.S. Crystal structure of tarocystatin-papain complex: implications for the inhibition property of group-2 phytocystatins (2011), Planta, 234, 243-254.
[Li 2010b] Li, M.; Su, E.; You, P.; Gong, X.; Sun, M.; Xu, D.; Wei, D. Purification and in situ immobilization of papain with aqueous two-phase system (2010), PLoS ONE, 5, e15168.
[Llerena-Suster 2012] Llerena-Suster, C.; Jose, C.; Collins, S.; Briand, L.; Morcelle, S. Investigation of the structure and proteolytic activity of papain inaqueous miscible organic media (2012), Process Biochem., 47, 47-56.
[Homaei 2014] Homaei, A.; Barkheh, H.; Sariri, R.; Stevanato, R. Immobilized papain on gold nanorods as heterogeneous biocatalysts (2014), Amino Acids, 46, 1649-1657.
[Uygun 2012] Uygun, D.A.; Akduman, B.; Uygun, M.; Akgoel, S.; Denizli, A. Purification of papain using reactive green 5 attached supermacroporous monolithic cryogel (2012), Appl. Biochem. Biotechnol., 167, 552-563.
[Chou 2012] Chou, Y.W.; Cheng, S.C.; Lai, H.Y.; Chou, C.Y. Differential domain structure stability of the severe acute respiratory syndrome coronavirus papain-like protease (2012), Arch. Biochem. Biophys., 520, 74-80.
[Esti 2013] Esti, M.; Benucci, I.; Lombardelli, C.; Liburdi, K.; Garzillo, A. Papain from papaya (Carica papaya L.) fruit and latex: Preliminary characterization in alcoholic-acidic buffer for wine application (2013), Food Bioprod. Process., 91, 595-598.
[Alpay 2015] Alpay, P.; Uygun, D. Usage of immobilized papain for enzymatic hydrolysis of proteins (2015), J. Mol. Catal. B, 111, 56-63.
[Milosevic 2019] Milosevic, J.; Jankovic, B.; Prodanovic, R.; Polovic, N. Comparative stability of ficin and papain in acidic conditions and the presence of ethanol (2019), Amino Acids, 51, 829-838 .
[Mugita 2017] Mugita, N.; Nambu, T.; Takahashi, K.; Wang, P.L.; Komasa, Y. Proteases, actinidin, papain and trypsin reduce oral biofilm on the tongue in elderly subjects and in vitro (2017), Arch. Oral Biol., 82, 233-240 .
[Liu 2018] Liu, J.; Sharma, A.; Niewiara, M.; Singh, R.; Ming, R.; Yu, Q. Papain-like cysteine proteases in Carica papaya lineage-specific gene duplication and expansion (2018), BMC Genomics, 19, 26 .
[Homaei 2017] Homaei, A.; Samari, F. Investigation of activity and stability of papain by adsorption on multi-wall carbon nanotubes (2017), Int. J. Biol. Macromol., 105, 1630-1635 .
[Leichner 2017] Leichner, C.; Menzel, C.; Laffleur, F.; Bernkop-Schnuerch, A. Development and in vitro characterization of a papain loaded mucolytic self-emulsifying drug delivery system (SEDDS) (2017), Int. J. Pharm., 530, 346-353 .
[Barekat 2019] Barekat, S.; Soltanizadeh, N. Application of high-intensity ultrasonic radiation coupled with papain treatment to modify functional properties of beef Longissimus lumborum (2019), J. Food Sci. Technol., 56, 224-232 .
[Feng 2017] Feng, L.; Cao, Y.; Xu, D.; Zhang, D.; Huang, Z. Influence of chitosan-sodium alginate pretreated with ultrasound on the enzyme activity, viscosity and structure of papain (2017), J. Sci. Food Agric., 97, 1561-1566 .
[Zhang 2016] Zhang, B.; Li, P.; Zhang, H.; Fan, L.; Wang, H.; Li, X.; Tian, L.; Ali, N.; Ali, Z.; Zhang, Q. Papain/Zn3(PO4)2 hybrid nanoflower Preparation, characterization and its enhanced catalytic activity as an immobilized enzyme (2016), RSC Adv., 6, 46702-46710 .